OptFlux repository model iHZ565: Oxidative Phosphorylation
Organism: Sinorhizobium meliloti 1021
7 reactions and 57 genes.

reaction | equation | compartment | EC | gene rule | PMID
SUCD3: succinate dehydrogenase cytochrome b | FADH2 + Ubiquinone <-> FAD + Ubiquinol | cytosol | 1.3.99.1 | (SMc02463) and (SMc02464) and (SMc02465) and (SMc02466) | -
CYTOX2: Cytochrome oxidase (rhizobium) | 2 H+ [cytosol] + O2 [cytosol] + 2 Ubiquinol [cytosol] -> 2 H+ [extra_organism] + 2 H2O [cytosol] + 2 Ubiquinone [cytosol] | several | 1.9.3.1 | ((SMa1220) and (SMa1216) and (SMa1213) and (SMa1214)) or ((SMa0765) and (SMa0766) and (SMa0769) and (SMa0767)) or ((SMa0612) and (SMa0615) and (SMa0617) and (SMa0616)) | -
CYTOX: Cytochrome c oxidase(cbb3-type) | 4 H+ [cytosol] + O2 [cytosol] + 2 Ubiquinol [cytosol] -> 4 H+ [extra_organism] + 2 H2O [cytosol] + 2 Ubiquinone [cytosol] | several | 1.9.3.1 | ((SMa1220) and (SMa1216) and (SMa1213) and (SMa1214)) or ((SMa0765) and (SMa0766) and (SMa0769) and (SMa0767)) or ((SMa0612) and (SMa0615) and (SMa0617) and (SMa0616)) | -
ATPM: ATP maintenance requirement | ATP + H2O -> ADP + H+ + Phosphate | cytosol | 3.6.1.15, 3.6.1.3, 3.6.1.5 | - | -
PPA: inorganic diphosphatase | H2O + Diphosphate -> H+ + 2 Phosphate | cytosol | 3.6.1.1 | (SMc01780) or (SMc03239) | -
ATPS2: ATP synthase (two protons for one ATP) | ADP [cytosol] + 2 H+ [extra_organism] + Phosphate [cytosol] -> ATP [cytosol] + H+ [cytosol] + H2O [cytosol] | several | 3.6.3.14 | ((SMc00868) or (SMc00869)) and (SMc00870) and (SMc00871) and (SMc02498) and (SMc02499) and (SMc02500) and (SMc02501) and (SMc02502) | -
NADH: NADH dehydrogenase | 5 H+ [cytosol] + NADH [cytosol] + Ubiquinone [cytosol] -> 4 H+ [extra_organism] + NAD+ [cytosol] + Ubiquinol [cytosol] | several | 1.6.5.3 | ((SMa1516) and (SMa1519) and (SMa1523) and (SMa1525) and (SMa1526) and (SMa1529) and (SMa1531) and (SMa1532) and (SMa1533) and (SMa1535) and (SMa1536) and (SMa1544) and (SMa1545)) or ((SMc01912) and (SMc01913) and (SMc01914) and (SMc01915) and (SMc01917) and (SMc01918) and (SMc01919) and (SMc01920) and (SMc01921) and (SMc01922) and (SMc01923) and (SMc01924) and (SMc01925) and (SMc01926) and (SMc01927) and SMc03950 and SMc00410) | -

Genes: SMc02463, SMc02464, SMc02465, SMc02466, SMa1220, SMa1216, SMa1213, SMa1214, SMa0765, SMa0766, SMa0769, SMa0767, SMa0612, SMa0615, SMa0617, SMa0616, SMc01780, SMc03239, SMc00868, SMc00869, SMc00870, SMc00871, SMc02498, SMc02499, SMc02500, SMc02501, SMc02502, SMa1516, SMa1519, SMa1523, SMa1525, SMa1526, SMa1529, SMa1531, SMa1532, SMa1533, SMa1535, SMa1536, SMa1544, SMa1545, SMc01912, SMc01913, SMc01914, SMc01915, SMc01917, SMc01918, SMc01919, SMc01920, SMc01921, SMc01922, SMc01923, SMc01924, SMc01925, SMc01926, SMc01927, SMc03950, SMc00410